ureidoacrylate peracid hydrolase
KEGG ortholog K09020
Symbol: rutB
EC: 3.5.1.110

## Reactions catalysed
(Z)-3-Ureidoacrylate peracid + H2O <=> (Z)-3-Peroxyaminoacrylate + Carbamate (R09947)
Ureidoacrylate + H2O <=> Aminoacrylate + Carbamate (R09980)

## Pathways
Pyrimidine metabolism (map00240)
Metabolic pathways (map01100)

## Modules
Pyrimidine degradation, uracil => 3-hydroxypropanoate (M00939)

## Functional classification
Enzymes > 3. Hydrolases > 3.5  Acting on carbon-nitrogen bonds, other than peptide bonds > 3.5.1  In linear amides > 3.5.1.110  ureidoacrylate amidohydrolase

## Genes in model organisms
Escherichia coli K-12 MG1655: rutB

## Cross-references
COG: COG1335

## References
Kim KS et al. The Rut pathway for pyrimidine degradation: novel chemistry and toxicity problems. J Bacteriol 192:4089-102 (2010) doi:10.1128/JB.00201-10
